Regulated operon: dnaC
Organism: Bacillus subtilis 168
Source: DBTBS 4.1

Genes
Genes Synonyms Direction Genome position Function COG ID
dnaC
- 4157471..4158835 COG0305L

Operon evidence: Northern blotting
Reference: BSORF

Promoters

No Data

Terminator

Terminator sequence Absolute position Position from stop codon Free energy [kcal/mol] Downstream of
ATAAGCCCCAAGAGCTGCTCTTGGGGTTTTTTTCATTCGAA
     >>>>>>>>>   <<<<<<<<<
4157449..4157469
2..22
-15.9
dnaC
